Text mining of the figure suggests these Homo sapiens genes: IL12B, CXCR2, TNFSF8, GRK1

Caption: mRNA-miRNA-pathway regulatory network. The square, circle and rhombus shapes represent miRNA, mRNA, and pathway respectively. The variation of node colors from green to red indicates change from down-regulated to up-regulated in gene expression. The red 'T' shape represents a negative connection between miRNA and mRNA. The black arrow represents a connection between mRNA and the participating pathway. miRNA/miR, microRNA.
Paper: Identification of candidate genes and miRNAs associated with neuropathic pain induced by spared nerve injury. He Li, et al. Int J Mol Med. 2019 Oct;44(4):1205-1218. PMC6713433, F6
Pathway figure: mRNA-miRNA-pathway regulatory network
